Glycine and Serine Metabolism in an organism that the file does not name
Subsystem of OptFlux repository model Nmb_iTM560, a genome-scale metabolic model of an organism that the file does not name. It holds 8 reactions and 8 genes.
The model file names no subsystems; reactions are grouped by the subsystem or pathway that their identifiers have in BiGG, VMH, KEGG or MetaCyc, so a group may be only a fragment of its pathway.

1. D-serine dehydrogenase (DSERDHr)
   Nicotinamide adenine dinucleotide phosphate + D-Serine ⇌ 2-Aminomalonate semialdehyde + H+ + Nicotinamide adenine dinucleotide phosphate - reduced  (cytosol)
   Genes: NMB0924

2. L-serine dehydrogenase (LSERDHr), EC 1.1.1.276
   Nicotinamide adenine dinucleotide phosphate + L-Serine ⇌ 2-Aminomalonate semialdehyde + H+ + Nicotinamide adenine dinucleotide phosphate - reduced  (cytosol)
   Genes: NMB0924

3. Glycerate kinase (GLYCK2), EC 2.7.1.165, 2.7.1.31
   ATP C10H12N5O13P3 + glyc_R → D-Glycerate 2-phosphate + ADP C10H12N5O10P2 + H+  (cytosol)
   Genes: NMB1268

4. Phosphoglycerate dehydrogenase (PGCD), EC 1.1.1.95
   3-Phospho-D-glycerate + Nicotinamide adenine dinucleotide + 1e-07 Pyridoxal 5'-phosphate → 3-Phosphohydroxypyruvate + H+ + Nicotinamide adenine dinucleotide - reduced  (cytosol)
   Genes: Orphan

5. Phosphoserine transaminase (PSERT), EC 2.6.1.52
   3-Phosphohydroxypyruvate + L-Glutamate + 1e-07 Pyridoxal 5'-phosphate → 2-Oxoglutarate + O-Phospho-L-serine  (cytosol)
   Genes: NMB1640

6. Phosphoserine phosphatase (L-serine) (PSP_L), EC 3.1.3.3
   H2O + O-Phospho-L-serine → Phosphate + L-Serine  (cytosol)
   Genes: NMB0981

7. Glycine hydroxymethyltransferase, reversible (GHMT2r), EC 2.1.2.1
   L-Serine + 5,6,7,8-Tetrahydrofolate ⇌ Glycine + H2O + 5,10-Methylenetetrahydrofolate  (cytosol)
   Genes: NMB1055

8. L-serine deaminase (SERD_L), EC 4.3.1.15, 4.3.1.17, 4.3.1.19
   L-Serine + 1e-07 Pyridoxal 5'-phosphate → Ammonium + Pyruvate  (cytosol)
   Genes: NMB0211 or NMB0878